Pathway figure: Effect of AAE in modulating metabolic dysregulation
Paper: Metabolic and Antioxidant Modulation by Artemisia indica Willd. Aqueous Extract in Glucose and Cholesterol Dysregulation. Chiao-Yun Tseng, et al. Int J Mol Sci. 2026 Jan;27(1). PMC12786291, F7

Caption: Effect of AAE in modulating metabolic dysregulation. HPLC–ESI–MS/MS identified 4,5-dicaffeoylquinic acid as the primary constituent, plausibly associated with improved glucose and cholesterol homeostasis. AAE administration was associated with attenuated oxidative stress and polyol pathway modulation, alongside ameliorated cholesterol imbalance. Collectively, these findings suggest that AAE possesses the potential to modulate multiple pathways involved in mitigating early-stage metabolic dysregulation
